7beta-Hydroxytaxusin (cpd21386) in ModelSEED biochemistry

formula C28H40O9, charge 0, mass 520.0; SMILES C=C1[C@@H](OC(C)=O)C[C@H](O)[C@]2(C)[C@@H]1C[C@@H]1C[C@H](OC(C)=O)C(C)=C([C@@H](OC(C)=O)[C@@H]2OC(C)=O)C1(C)C; InChIKey CNURLWAZNDLNMK-CNZAUHOSSA-N

Synonyms: (5alpha,7beta,9alpha,10beta,13alpha)-7-hydroxytaxa-4(20),11-diene-5,9,10,13-tetrayl tetraacetate; 7beta-hydroxytaxa-4(20),11-diene-5alpha,9alpha,10beta,13alpha-tetrayl tetraacetate

KEGG C20153; MetaCyc CPD-13926; ChEBI 63665

Formed in:
- NADPH + O2 + H+ + Taxusin => H2O + NADP + 7beta-Hydroxytaxusin (rxn16709, EC 1.14.13.147)
- O2 + Reduced flavin + Taxusin <=> H2O + H+ + Flavin + 7beta-Hydroxytaxusin (rxn46236)
Consumed in:
- O2 + Reduced flavin + 7beta-Hydroxytaxusin <=> H2O + H+ + Flavin + 2alpha, 7beta-dihydroxytaxusin (rxn42625)